CG11608, CG11608 gene product from transcript CG11608-RB (Drosophila melanogaster)
============================================================

Lipid-related gene in the LIPID MAPS Proteome Database (LMP009020). Gene ID 41556. UniProt Q9VG47.

Synonyms: Dmel\CG11608
Map Location: 87C3-87C3
Similarity: Belongs to the AB hydrolase superfamily. Lipase family.
GO function: hydrolase activity, acting on ester bonds (IEA)
GO process: lipid catabolic process (IEA); multicellular organism reproduction (IEP)
GO component: extracellular space (IDA)
Domains: Alpha/Beta hydrolase fold; Alpha/beta hydrolase fold-1; Lipase, eukaryotic; Partial AB-hydrolase lipase domain